MNXR100552: Homoacontinate hydratase mitochondrial

Reaction: cis-homoaconitate + H2O = (2R,3S)-homoisocitrate
Mass and charge balanced.
EC numbers: 4.2.1.114 (methanogen homoaconitase); 4.2.1.36 (homoaconitate hydratase)

The same reaction in each source database:
- BiGG HACNHm (Homoacontinate hydratase mitochondrial): Homoisocitrate C7H7O7 = But 1 ene 1 2 4 tricarboxylate C7H5O6 + H2O H2O
- KEGG R04371 (homoisocitrate hydro-lyase): Homoisocitrate <=> (Z)-But-1-ene-1,2,4-tricarboxylate + H2O
- MetaCyc HOMOACONITATE-HYDRATASE-RXN: (1R,2S)-homoisocitrate <= cis-homoaconitate + H2O
- Rhea 15485: (2R,3S)-homoisocitrate = cis-homoaconitate + H2O
- SABIO-RK 4067: Homoisocitrate = H2O + But-1-ene-1,2,4-tricarboxylate
- ModelSEED rxn03034 (Homoisocitrate hydro-lyase; (R)-2-hydroxybutane-1,2,4-tricarboxylate hydro-lyase [(1R,2S)-1-hydroxybutane-1,2,4-tricarboxylate-forming]; R04371; cis-homoaconitate hydrolase; homoacontinate hydratase; methanogen HACN; methanogen homoaconitase): Homoisocitrate = H2O + cis-Homoaconitate
- ModelSEED rxn30155 (Homoaconitase, mitochondrial; Homoaconitase; LYS4): 3 H+ + Homoisocitrate = H2O + 3-carboxyhex-2-enedioate
